Organism: Homo sapiens

Receptors in cell-cell communication lists:
- SELE (E-selectin): listed by ConnectomeDB2025, ICELLNET v2, NicheNet v2, connectomeDB2020; most lists have ligand and receptor the other way round; Cell adhesion; plasma membrane; secreted ligand; inferred from the human pair; PMID 11404363
- MOG (Myelin-oligodendrocyte glycoprotein): listed by Cellinker (via LIANA), NicheNet v2
- UNC5B (Netrin receptor UNC5B): listed by Cellinker (via LIANA), NicheNet v2
- NTRK1 (High affinity nerve growth factor receptor): listed by NicheNet v1; predicted

Ligand: GLG1
Protein name: Golgi apparatus protein 1